Wac (MGI:MGI:2387357)
Organism: Mus musculus
Type: Gene Ontology causal activity model

Other statements:
- Wac (part of spliceosomal complex) [direct assay: PMID 11827461]